Possible implementation of PIPPET in the brain
Expectancy-based rhythmic entrainment as continuous Bayesian inference. Jonathan Cannon. PLoS Comput Biol. 2021 Jun;17(6):e1009025. PMC8216548, F8

This diagram embeds a formal predictive coding error minimization scheme is embedded within an informal information-passing schematic to outline how estimated phase μt might be calculated and updated on each dt time step by a network of interacting brain regions. Estimated phase μt and phase uncertainty Vt are represented in medial premotor cortex (MPC). These estimates are used to calculate instantaneous subjective hazard rate Λ with the help of basal ganglia, which has selected an expectation template λ based on recent rhythmic context. The hazard rate is sent to parietal cortex, where it acts as a prediction of pulses rising from the event-based auditory pathway. An “event prediction error” signal comparing pulses to their prediction is sent back up to MPC, where it pushes μt+ in the direction that reduces prediction error—strongly toward local expectancy peaks when events occur, and weakly away from them when there are no events. (Note that phase updating at events is assumed to be rapid but not instantaneous as represented in the PIPPET filter.) The event prediction error is counterbalanced by a local “phase prediction error” signal generated through local interactions within MPC that pushes μt+ to continue its steady forward progress. Phase prediction error is weighted by dopaminergic signaling of state precision through VTA.
